A compound

Properties:
  Formula: C4H8O7PR

Reactions:
  sn-Glycerol 3-phosphate + Acyl-CoA <=> this compound + CoA (R00851, EC 2.3.1.15)
  Phosphatidate + CoA <=> this compound + Acyl-CoA (R02241, EC 2.3.1.51)
  2,3-Dehydroacyl-CoA + sn-Glycerol 3-phosphate <=> CoA + this compound (R02617, EC 2.3.1.15)
  this compound + NADP+ <=> Acylglycerone phosphate + NADPH + H+ (R02756, EC 1.1.1.101)
  ATP + 1-Acylglycerol <=> ADP + this compound (R02757, EC 2.7.1.94)
  2,3-Dehydroacyl-CoA + this compound <=> CoA + Phosphatidate (R02760, EC 2.3.1.51)
  Acyl-[acyl-carrier protein] + sn-Glycerol 3-phosphate <=> this compound + Acyl-carrier protein (R09380, EC 2.3.1.15)
  Acyl-[acyl-carrier protein] + this compound <=> Acyl-carrier protein + Phosphatidate (R09381, EC 2.3.1.51)
  this compound + H2O <=> 1-Acylglycerol + Orthophosphate (R11527, EC 3.1.3.106, 3.1.3.2)
  Acyl phosphate + sn-Glycerol 3-phosphate <=> this compound + Orthophosphate (R12241, EC 2.3.1.275)

Pathways:
  Glycerolipid metabolism (map00561)
  Glycerophospholipid metabolism (map00564)
  Metabolic pathways (map01100)
  Biosynthesis of secondary metabolites (map01110)
  Phospholipase D signaling pathway (map04072)
  Neuroactive ligand-receptor interaction (map04080)
  Gap junction (map04540)
  Regulation of actin cytoskeleton (map04810)
  Fat digestion and absorption (map04975)
  Vitamin digestion and absorption (map04977)
  Pathogenic Escherichia coli infection (map05130)
  Pathways in cancer (map05200)

Modules:
  Triacylglycerol biosynthesis (M00089)

Networks:
  Human cytomegalovirus (HCMV) (nt06167)
  Pathogenic Escherichia coli (nt06180)
  Yersinia (nt06183)

Classification:
  Lipids > GP  Glycerophospholipids > GP10 Glycerophosphates > GP1005 Monoacylglycerophosphates

This compound is 1-Acyl-sn-glycerol 3-phosphate.
KEGG compound C00681
Also called: 2-Lysophosphatidate; Lysophosphatidate; Lysophosphatidic acid

Comment:
  Generic compound in reaction hierarchy

Cross-references:
  PubChem: 3950
